# mmu-miR-1941-5p

Organism: Mus musculus
Source: miRTarBase
Content: experimentally tested microRNA to target interactions; genes are those of the organism named

Weak evidence from HITS-CLIP, PMID 21258322 (4):
- Bach2 (BTB and CNC homology, basic leucine zipper transcription factor 2)
- Eid2b (EP300 interacting inhibitor of differentiation 2B)
- Metap2 (methionine aminopeptidase 2)
- Mtpn (myotrophin)

Weak evidence from HITS-CLIP, PMID 23142080 (2):
- Ndor1 (NADPH dependent diflavin oxidoreductase 1)
- Plekha2 (pleckstrin homology domain containing A2)

Weak evidence from HITS-CLIP, PMID 23597149 (1):
Tnfrsf1b

Weak evidence from HITS-CLIP, PMID 25083871 (4):
Bcl2l11, Ldlr, Tbc1d13, Vps26b
